homospermidine synthase (spermidine-specific)
KEGG ortholog K21300
Symbol: HSS1
EC: 2.5.1.45

Functional classification
  KEGG Orthology (KO) > Not Included in Pathway or Brite > Unclassified: metabolism > Enzymes with EC numbers
  Enzymes > 2. Transferases > 2.5  Transferring alkyl or aryl groups, other than methyl groups > 2.5.1  Transferring alkyl or aryl groups, other than methyl groups (only sub-subclass identified to date) > 2.5.1.45  homospermidine synthase (spermidine-specific)

Cross-references
  GO: 0050514

References
  Ober D and Hartmann T. Homospermidine synthase, the first pathway-specific enzyme of pyrrolizidine alkaloid biosynthesis, evolved from deoxyhypusine synthase. Proc Natl Acad Sci U S A 96:14777-82 (1999) doi:10.1073/pnas.96.26.14777
